Dimethyl Sulfoxide
Clarias batrachus, Comparative Toxicogenomics Database, MeSH D004121

Interactions in context:
- Dimethyl Sulfoxide inhibits the reaction [Arsenic results in increased activity of CASP3 protein] (PMID 19782097)
